Organism: Homo sapiens
Source: CellChatDB complex, pathway

Members (4):
- FGFR1, L1CAM, NCAM1, NCAM2

Category: NCAM